# Porin thermoregulatory protein EnvY (envY, b0566, UniProt P10805)

Organism: Escherichia coli K-12 MG1655
General function: transcription, DNA-templated
Specific function: Influences the temperature-dependent expression of several E.coli envelope proteins, most notably the porins OmpF and OmpC and the lambda receptor, LamB.

## Gene Ontology
Function: membrane; response to temperature stimulus; sequence-specific DNA binding; sequence-specific DNA binding transcription factor activity; transcription, DNA-templated